Activation of pre-replication complex

Organism: Oryza sativa
Source: Plant Reactome R-OSA-9645850

Parent pathway: G1/S transition

Activation of pre-RC complex is also known as pre-initiation phase. Displacement of CDC6 from the origin, a step which is necessary for the final activation of MCM2-7. The next step is joining of MCM10 to the pre-RC complex. MCMs2-7, acting with MCM10 then recruit the DNA-polymerase-loading factor CDC45. Association of TOPBP1 with CDC45 is essential for
this step (Bryant, 2010). CDC45 is required for DNA polymerase alpha:primase complex loading (Shultz et al., 2007).
References, PMID: 16428324, 17556508, 11470540, 15978034, 28304073

Steps in order:

Step 1. Association of TOPBP1 with CDC45
Association of TOPBP1 with CDC45 is essential for recruitment of DNA polymerase loading factor CDC45 at origin of replication (Bryant, 2010).
Inputs: CDC45 + TOPBP1
Outputs: TOPBP1:CDC45
Location: nucleoplasm
Where:
  CDC45 = any of CDC45 (Os11g0128400), CDC45 (Os12g0124700)
  TOPBP1 = any of TOPBP1 (Os03g0304400), TOPBP1 (Os11g0191300)
  TOPBP1:CDC45 = complex of CDC45, TOPBP1
Next: step 2

Step 2. Recruitment of CDC45
CDC45 is required for DNA polymerase alpha complex loading and a component of large complexes containing GINS and MCMs. CDC45 is essential for both initiation and elongation stage of DNA replication.
Inputs: MCM10:active pre-RC + TOPBP1:CDC45 [nucleoplasm]
Outputs: MCM10:active pre-RC:CDC45:TOPBP1 [nucleoplasm]
Where:
  MCM10:active pre-RC = complex of MCM2-7, origin of replication, MCM10 (Os09g0539400), ORC1-6
  MCM2-7 = complex of MCM2, MCM3, MCM4, MCM5, MCM6 (Os05g0235800), MCM7
  ORC1-6 = complex of ORC1, ORC2, ORC3, ORC4, ORC5, ORC6
  MCM10:active pre-RC:CDC45:TOPBP1 = complex of TOPBP1:CDC45, MCM10:active pre-RC
Next: step 3

Step 3. Association of RPA proteins with Pre-RC at origin
Inputs: MCM10:active pre-RC:CDC45:TOPBP1 + RPA-B + RPA-C
Outputs: MCM10:active pre-RC:CDC45:TOPBP1:RPA-BC
Location: nucleoplasm
Where:
  RPA-B = complex of RPA1B, RPA2A, RPA3
  RPA-C = complex of RPA3, RPA1C, RPA2C
  MCM10:active pre-RC:CDC45:TOPBP1:RPA-BC = complex of MCM10:active pre-RC:CDC45:TOPBP1, RPA-B, RPA-C
Next: step 5, step 4

Step 4. Binding of DNA polymerase epsilon at origin
Inputs: origin of replication + POLE
Outputs: POLE:origin complex
Location: nucleoplasm
Activated by: MCM10:active pre-RC:CDC45:TOPBP1:RPA-BC
Where:
  POLE = complex of POLE1, POLE2
  POLE1 = any of POLE1 (Os02g0511900), POLE1 (Os02g0511901)
  POLE2 = any of POLE2 (Os08g0466050), POLE2 (Os05g0160800)
  POLE:origin complex = complex of POLE, origin of replication
Next: step 5

Step 5. Binding of DNA polymerase alpha:primase at origin
Inputs: DNA polymerase alpha:primase + POLE:origin complex
Outputs: DNA polymerase alpha:primase:POLE:origin complex
Location: nucleoplasm
Where:
  DNA polymerase alpha:primase = complex of POLA1 (Os01g0868300), POLA2 (Os12g0242900), POLA3 (Os07g0406800), POLA4 (Os05g0358200)
  DNA polymerase alpha:primase:POLE:origin complex = complex of POLA1 (Os01g0868300), POLA2 (Os12g0242900), POLA3 (Os07g0406800), POLA4 (Os05g0358200), POLE1 (Os02g0511900), POLE1 (Os02g0511901), POLE2 (Os08g0466050), POLE2 (Os05g0160800), origin of replication
Leads on, in another pathway, to: Synthesis of 6-10 nucelotide RNA primer at origin (in DNA replication Initiation)

Step 6. Displacement of CDC6 from pre-replication complex
Inputs: Pre-RC
Outputs: Origin:ORC:MCM2-7 + CDC6
Location: nucleoplasm
Where:
  Pre-RC = complex of 2 MCM2-7, ORC1-6, CDC6
  Origin:ORC:MCM2-7 = complex of 2 MCM2-7, Origin of replication:ORC1-6
  Origin of replication:ORC1-6 = complex of ORC1-6, origin of replication
Follows, from another pathway: Loading of MCM2-7 (in Assembly of pre-replication complex)
Next: step 7

Step 7. Association of MCM10 with pre-replication complex
MCM10 is essential part of core DNA replication machinery and included in loading and stabilizing DNA polymerase alpha.
Inputs: Origin:ORC:MCM2-7 [nucleoplasm] + MCM10 (Os09g0539400) [nucleoplasm]
Outputs: MCM10:active pre-RC

Participating genes (31): CDC6, MCM2, MCM3, MCM4, MCM5, MCM7, ORC1, ORC2, ORC3, ORC4, ORC5, ORC6, Os01g0868300, Os02g0511900, Os02g0511901, Os03g0304400, Os05g0160800, Os05g0235800, Os05g0358200, Os07g0406800, Os08g0466050, Os09g0539400, Os11g0128400, Os11g0191300, Os12g0124700, Os12g0242900, RPA1B, RPA1C, RPA2A, RPA2C, RPA3